Biotin biosynthesis in Escherichia coli (strain K12 / DH10B)

Class: Cofactor biosynthesis

Member: 8-amino-7-oxononanoate synthase, gene bioF (ECDH10B_0844), UniProt B1X7A6, EC 2.3.1.47
  6-carboxyhexanoyl-[ACP] + L-alanine + H(+) = (8S)-8-amino-7-oxononanoate + holo-[ACP] + CO2 [RHEA:42288]
  Cofactors: pyridoxal 5'-phosphate
  Function: Catalyzes the decarboxylative condensation of pimeloyl-[acyl-carrier protein] and L-alanine to produce 8-amino-7-oxononanoate (AON), [acyl-carrier protein], and carbon dioxide.
  Evidence for the pathway: by sequence model
Member: Pimeloyl-[acyl-carrier protein] methyl ester esterase, gene bioH (ECDH10B_3587), UniProt B1X758, EC 3.1.1.85
  6-carboxyhexanoyl-[ACP] methyl ester + H2O = 6-carboxyhexanoyl-[ACP] + methanol + H(+) [RHEA:42700]
  Location: Cytoplasm
  Function: The physiological role of BioH is to remove the methyl group introduced by BioC when the pimeloyl moiety is complete. It allows to synthesize pimeloyl-ACP via the fatty acid synthetic pathway through the hydrolysis of the ester bonds of pimeloyl-ACP esters.
  Evidence for the pathway: by sequence model

Sub-pathway: biotin from 7,8-diaminononanoate
Step 2 of 2: Biotin synthase, gene bioB (ECDH10B_0843), UniProt B1X7A5, EC 2.8.1.6
  (4R,5S)-dethiobiotin + (sulfur carrier)-SH + 2 reduced [2Fe-2S]-[ferredoxin] + 2 S-adenosyl-L-methionine = (sulfur carrier)-H + biotin + 2 5'-deoxyadenosine + 2 L-methionine + 2 oxidized [2Fe-2S]-[ferredoxin] [RHEA:22060]
  Cofactors: [4Fe-4S] cluster, [2Fe-2S] cluster
  Evidence for the pathway: by sequence model
